6-carboxyfluorescein
Oryctolagus cuniculus, Comparative Toxicogenomics Database, MeSH C024098

Interactions in context:
- SLC22A6 protein results in increased uptake of 6-carboxyfluorescein (PMID 20237588)
- Unithiol analog inhibits the reaction [SLC22A6 protein results in increased uptake of 6-carboxyfluorescein] (PMID 20237588)
- SLC22A8 protein results in increased uptake of 6-carboxyfluorescein (PMID 20237588)
- Unithiol analog inhibits the reaction [SLC22A8 protein results in increased uptake of 6-carboxyfluorescein] (PMID 20237588)
